A KEGG ortholog group

Functional classification
- KEGG Orthology (KO) > Brite Hierarchies > Protein families: genetic information processing > Messenger RNA biogenesis
- KEGG Orthology (KO) > Brite Hierarchies > Protein families: genetic information processing > Spliceosome
- Messenger RNA biogenesis > Eukaryotic type > mRNA surveillance and transport factors > Transport factors > Ran-mediated transport factors
- Spliceosome > Other splicing related proteins > Spliceosome associated proteins (SAPs) > Other SAPs

This ortholog is ELAV like protein 2/3/4.
KEGG ortholog K13208
Symbol: ELAVL2_3_4

Genes in model organisms
- Homo sapiens (human): ELAVL2, ELAVL3, ELAVL4
- Mus musculus (house mouse): Elavl2, Elavl3, Elavl4
- Drosophila melanogaster (fruit fly): Rbp9, elav, fne, maca
- Caenorhabditis elegans (nematode): exc-7
- Rattus norvegicus (rat): Elavl3, Elavl2, Elavl4
- Danio rerio (zebrafish): elavl3, elavl4, elavl2

References
- King PH. RNA-binding analyses of HuC and HuD with the VEGF and c-myc 3'-untranslated regions using a novel ELISA-based assay. Nucleic Acids Res 28:E20 (2000) doi:10.1093/nar/28.7.E20
- Abe R et al. Target specificity of neuronal RNA-binding protein, Mel-N1: direct binding to the 3' untranslated region of its own mRNA. Nucleic Acids Res 24:2011-6 (1996) PMID:8668530
